# 3-Sulfinopropanoyl-CoA
KEGG compound C20987

Properties:
* Formula: C24H40N7O19P3S2
* Exact mass: 887.1033
* Mol weight: 887.67

Reactions:
* 3-Sulfinopropanoyl-CoA + H2O <=> Propanoyl-CoA + Sulfite (R10974, EC 3.13.1.4)

Cross-references:
* PubChem: 254741446
